RUNX1 and NFKB signaling
RUNX1: A Regulator of NF-κB Signaling in Pulmonary Diseases. Xiaoju Tang, et al. Curr Protein Pept Sci. 2018 Feb;19(2):172-178. PMC5876917, Fig. (2)

RUNX1 acts as a cytoplasmic attenuator of NF-κB signaling in respiratory epithelial cells. After respiratory epithelial cells exposure to LPS, RUNX1, the nuclear transcription factor, translocates from the nucleus to the cytoplasm, and competitively binds to IKKβ to form complexes, which resulted in partly inhibiting of the activation of the NF-κB signaling pathway (left). The loss or inhibition of RUNX1 expression in respiratory epithelial cells can enhance LPS induced inflammatory response by promoting the activation of NF-κB signaling (right).

Text mining of the figure suggests these Homo sapiens genes: IKBKG, REL, IRF6, NFKB1, CHUK, NFKBIA, IKBKB, NFKB2, RUNX1, RELA, RELB
